Pathway figure: Schematic representation of an epigenetic mechanism of action postulated to mediate cancer progression by artificial light at night (ALAN)-induced melatonin suppression
Paper: Artificial Light at Night of Different Spectral Compositions Differentially Affects Tumor Growth in Mice: Interaction With Melatonin and Epigenetic Pathways. A. E. Zubidat, et al. Cancer Control. 2018 Jan-Dec;25(1):1073274818812908. PMC6259078, F7

Caption: Schematic representation of an epigenetic mechanism of action postulated to mediate cancer progression by artificial light at night (ALAN)-induced melatonin suppression. Photoperiod (day and night cycle) and ALAN signals are detected by intrinsically photosensitive retinal ganglion cells (ipRGCs) and then propagated to circadian clock in the hypothalamic superchiasmatic nucleus (SCN) by the retinohypothalamic tract (RTH). The circadian signals from the SCN are conveyed to the pineal gland (PG) via the superior cervical ganglion (SCG). The SCN-PG pathway regulates normal rhythms of melatonin (solid gray arrows) that are associated with normal activity of DNA methyltransferases (DNMTs), normal global methylation, and finally normal cellular development (cancer free). Conversely, ALAN exposures (solid white arrow and dotted gray arrows) particularly of short wavelengths are associated with converse actions and finally trigger cancer progression and promote metastasis formation. Exogenous melatonin treatment may rectify the ALAN maladaptive responses.
